AlvCapExchBuff_0 (Physiome JSim model)

MODEL NUMBER: 0433 MODEL NAME: AlvCapExchBuff SHORT DESCRIPTION: Models two compartments, fluid and air, for a soluble gas passively exchanging between the volumes, V1 liquid, V2 air, with buffering site in V1, forming a closed system. Assumes constant volumes, dry air. Simple model of alveolar-capillary gas exchange. Analytical solution using solubility coefficient in terms of M/mmHg instead of ml CO2 per ml water: real tau(t) sec^-1; tau = PSalvCO2*(V1* (alphaCO2w37M_mmHg/CO2_gasConcPermmHgRatio)+V2)/(V1*V2* (alphaCO2w37M_mmHg/CO2_gasConcPermmHgRatio)) ; real coeff(t)= (1/(V1* (alphaCO2w37M_mmHg/CO2_gasConcPermmHgRatio)+V2)); real pCO2wAnalytical(t) mmHg; pCO2wAnalytical = coeff*(pCO2alv0*V2+pCO2w0*V1* (alphaCO2w37M_mmHg/CO2_gasConcPermmHgRatio)+ V2*(pCO2w0-pCO2alv0)*exp(-t*tau)); END OF MODEL DIAGRAM: _________________________________ | | | | V1 | V2 | | water <-> gas | | CO2 <->Buff1+Buff2 | | |____________________|__________|
DETAILED DESCRIPTION: Simple two compartment model of gas exchange between fluid and gas compartments with buffering of gas in water compartment. Emphasis is on mass exchange as the mass flux of gas across a phase boundary can be confusing. For this model the compartment volumes and temperature are held constant and the system is closed so that the total mass in the system is constant. Depending on the overall rate constants for the buffering reaction, the total CO2 in the system changes but the total amount of CO2 plus the buffering substrates still remains constant. To check that the ODE for CO2 in water compartment reduces to the analytical expression for pCO2w, just set the forward buffer reaction constant, kp1, to zero.
SHORTCOMINGS/GENERAL COMMENTS: NEXT STEPS: 1. Account for volume change in Alv Air with fluxes, change of temp, shift in sol 2. Account for CO2 binding to Hb at varied pO2 levels. 3. Show Hb dissoc curves for CO2 and O2 4. Show any shift in Kd for O2 caused by CO2 binding to Hb
KEY WORDS: gas exchange, Compartment model, ODE, carbon dioxide, oxygen, gas solubilty, mass balance, alveolus, lung, Cardiac grid, buffering, bicarbonate, pH, tutorial
REFERENCES: Christmas KM and Bassingthwaighte JB. Equations for O2 and CO2 solubilities in saline and plasma: Combining temperature and density dependences. J Appl Physiol 122: 1313-1320, 2017.
Dash, R.K. and Bassingwaighte, J.B., Simultaneous Blood-Tissue Exchange of Oxygen, Carbon Dioxide, Bicarbonate, and Hydrogen Ion, Ann Biomed Eng 34(7): 1129-1148 2006.
Dash RK and Bassingthwaighte JB. Erratum to: Blood HbO2 and HbCO2 dissociation curves at varied O2, CO2, pH, 2,3-DPG and Temperature Levels. Ann Biomed Eng 38(4): 1683-1701, DOI: 10.1007/s10439-010-9948-y PMC2862600, 2010
Hills BA, Gas Transfer in the Lung (Book), Cambridge University Press, London, 1974
Comroe J, Lung (Book), YEAR BOOK MEDICAL, Second Edition edition (1965)
Lung and compartmental tutorials: https://www.physiome.org/Models/tutorial.html
REVISION HISTORY: Original Author : JBB Date: 21aug2019 Revised by: BEJ Date:06sep2019: Added buffering to water compartment.
When citing JSim please use this reference: Butterworth E, Jardine BE, Raymond GM, Neal ML, Bassingthwaighte JB. JSim, an open-source modeling system for data analysis [v3; ref status: indexed, http://f1000r.es/3n0] F1000Research 2014, 2:288 (doi: 10.12688/f1000research.2-288.v3)


Rules and equations
- pCO2w = CO2w / alphaCO2w37M_mmHg * 0.001
- d(pCO2alv)/dt = PSalvCO2 * (pCO2w - pCO2alv) / V2
- QCO2molV1 = AlphaCO2w37 * pCO2w / atm1 * V1 / (310 * 22400) * 273
- QCO2molAlv = V2 * pCO2alv / atm1 / (310 * 22400) * 273
- d(CO2w)/dt = PSalvCO2 * (CO2w / alphaCO2w37M_mmHg - pCO2alv * 1000) * alphaCO2w37M_mmHg / (V1 * AlphaCO2w37) * (-1) - (kp1 * CO2w - km1 * Buff1 * Buff2 * 0.001)
- CO2alv = pCO2alv * CO2_gasConcPermmHgRatio * 1000
- Qtot = QCO2molV1 + QCO2molAlv + (Buff1 + Buff2) * V1 * 1e-06
- d(Buff1)/dt = kp1 * CO2w - km1 * Buff1 * Buff2 * 0.001
- d(Buff2)/dt = 1 / BC * Buff2 * (kp1 * CO2w - km1 * Buff1 * Buff2 * 0.001) * 2.303
- QBuff1 = Buff1 * V1 * 1e-06
- QBuff2 = Buff2 * V1 * 1e-06
- QCO2totV1 = QCO2molV1 + QBuff1
- km1 = kp1 / K1
- Buff1_t0 = K1 * pCO2w0 * alphaCO2w37M_mmHg / Buff2_t0 * 1000000
- Buff2_t0 = NormConc * 10^(pH_Buff2_t0 * (-1)) * 1000
- tau = PSalvCO2 * (V1 * AlphaCO2w37 + V2) / (V1 * V2 * AlphaCO2w37)
- coeff = 1 / (V1 * AlphaCO2w37 + V2)
- AlphaO2pl37 = (1 - ((rhoplasm - rhoH2O) / rhoH2O)^0.497 * 0.59) * 0.229328 * 0.0328 + 0.0163
- pCO2wAnalytical = coeff * (pCO2alv0 * V2 + pCO2w0 * V1 * AlphaCO2w37 + V2 * (pCO2w0 - pCO2alv0) * exp(time * tau * (-1)))
- AlphaO2sal37 = (1 - ((rhosaline - rhoH2O) / rhoH2O)^0.497 * 0.59) * 0.229328 * 0.0328 + 0.0163
- AlphaO2w37 = 1 * 0.229328 * 0.0328 + 0.0163
- AlphaCO2pl37 = (1 - ((rhoplasm - rhoH2O) / rhoH2O)^0.877 * 2.256) * 0.564742
- AlphaCO2sal37 = (1 - ((rhosaline - rhoH2O) / rhoH2O)^0.877 * 2.256) * 0.564742
- alphaCO2w37M_mmHg = AlphaCO2w37 / (R * 310 * 1)
- CO2_gasConcPermmHgRatio = 1 / (R * 310 * 1)

Parameters
K1 = 8.1087e-07 M; pCO2alv mmHg; NormConc = 1 M; R = 62.3636 L*mmHg/(K*mole); rhoplasm = 1.02 g/ml; atm1 = 760 mmHg; pCO2alv0 = 10 mmHg; Buff2 mM; PSalvCO2 = 10 ml/s; Buff1 mM; AlphaCO2w37 = 0.564742; V2 = 1 ml
V1 = 0.05 ml; rhoH2O = 0.99332 g/ml; kp1 = 0.12 1/sec; pH_Buff2_t0 = 7.2; BC = 24 mM; pCO2w0 = 50 mmHg; CO2w mM; rhosaline = 0.99933 g/ml

Initial assignments
- pCO2alv = pCO2alv0
- CO2w = pCO2w0 * alphaCO2w37M_mmHg * 1000
- Buff1 = Buff1_t0
- Buff2 = Buff2_t0